Synthesis pathway with reaction conditions and reagents for the synthesis of different A2BC-type porphyrins
A2BC-Type Porphyrin SAM on Gold Surface for Bacteria Detection Applications: Synthesis and Surface Functionalization. Laurie Neumann, et al. Materials (Basel). 2021 Apr;14(8):1934. PMC8070129, S1
